Relations of Homo sapiens cholesteryl oleate in HumanCyc, through Pathway Commons
These relations were computed from reaction records, so a cited paper may support only one of the underlying steps.

cholesteryl oleate is produced from cholesterol [PMID 2760547, 7822296, 9242919]; oleoyl-CoA(4-).